Organism: Nitrosospira multiformis (strain ATCC 25196 / NCIMB 11849 / C 71)

Sub-pathway: (R)-pantoate from 3-methyl-2-oxobutanoate
Step 1 of 2: 3-methyl-2-oxobutanoate hydroxymethyltransferase, gene panB (Nmul_A0879), UniProt Q2YAN9, EC 2.1.2.11
  (6R)-5,10-methylene-5,6,7,8-tetrahydrofolate + 3-methyl-2-oxobutanoate + H2O = 2-dehydropantoate + (6S)-5,6,7,8-tetrahydrofolate [RHEA:11824]
  Cofactors: Mg(2+)
  Location: Cytoplasm
  Evidence for the pathway: by sequence model

Sub-pathway: (R)-pantothenate from (R)-pantoate and beta-alanine
Step 1 of 1: Pantothenate synthetase, gene panC (Nmul_A0878), UniProt Q2YAP0, EC 6.3.2.1
  (R)-pantoate + beta-alanine + ATP = (R)-pantothenate + AMP + diphosphate + H(+) [RHEA:10912]
  Location: Cytoplasm
  Evidence for the pathway: by sequence model

Pathway: (R)-pantothenate biosynthesis (cofactor biosynthesis) in Nitrosospira multiformis (strain ATCC 25196 / NCIMB 11849 / C 71).
